Dinitrochlorobenzene
Danio rerio, Comparative Toxicogenomics Database, MeSH D004137

Interactions in context:
- Dinitrochlorobenzene inhibits the reaction [Arsenic results in decreased expression of ABCC1 mRNA] (PMID 32470611)
- [PON1 protein co-treated with Glutathione] results in increased glutathionylation of Dinitrochlorobenzene (PMID 28621814)

Effects on cell and tissue processes:
- Dinitrochlorobenzene inhibits the reaction [Arsenic results in increased apoptosome assembly], in Hepatocytes, Cells, Cultured, Cytosol (PMID 32470611)
- Dinitrochlorobenzene inhibits the reaction [[Arsenic affects glutathione metabolic process] which results in decreased secretion of Glutathione], in Hepatocytes, Cells, Cultured, Extracellular Fluid (PMID 32470611)
